Biosynthetic pathway for thiamine synthesis
Metabolic Defects Caused by Mutations in the isc Gene Cluster in Salmonella enterica Serovar Typhimurium: Implications for Thiamine Synthesis. Elizabeth Skovran, et al. J Bacteriol. 2000 Jul;182(14):3896-3903. PMC94571, F1

Biosynthetic pathway for thiamine synthesis. Enzymes for the catalysis of each reaction are indicated above the relevant arrow. Enzymes that have not been demonstrated but are predicted to function at certain steps in thiamine biosynthesis are in parentheses. Putative [Fe-S]-containing enzymes are marked by asterisks. The dotted lines represent predicted reactions in the PurF-independent formation of phosphoribosyl amine (PRA). PRPP, phosphoribosylpyrophosphate; AIR, 5-aminoimidazole ribotide; TPP, thiamine pyrophosphate.
